Pathway: L-tryptophan biosynthesis
Organism: Pyrococcus furiosus (strain ATCC 43587 / DSM 3638 / JCM 8422 / Vc1)

Class: Amino-acid biosynthesis

Sub-pathway: L-tryptophan from chorismate
Step 2 of 5: Anthranilate phosphoribosyltransferase, gene trpD (PF1710), UniProt Q8U089, EC 2.4.2.18
  N-(5-phospho-beta-D-ribosyl)anthranilate + diphosphate = 5-phospho-alpha-D-ribose 1-diphosphate + anthranilate [RHEA:11768]
  Cofactors: Mg(2+)
  Function: Catalyzes the transfer of the phosphoribosyl group of 5-phosphorylribose-1-pyrophosphate (PRPP) to anthranilate to yield N-(5'-phosphoribosyl)-anthranilate (PRA).
  Evidence for the pathway: by sequence model
Step 3 of 5: N-(5'-phosphoribosyl)anthranilate isomerase, gene trpF (PF1707), UniProt Q8U092, EC 5.3.1.24
  N-(5-phospho-beta-D-ribosyl)anthranilate = 1-(2-carboxyphenylamino)-1-deoxy-D-ribulose 5-phosphate [RHEA:21540]
  Evidence for the pathway: by sequence model
Step 4 of 5: Indole-3-glycerol phosphate synthase, gene trpC (PF1711), UniProt Q8U088, EC 4.1.1.48
  1-(2-carboxyphenylamino)-1-deoxy-D-ribulose 5-phosphate + H(+) = (1S,2R)-1-C-(indol-3-yl)glycerol 3-phosphate + CO2 + H2O [RHEA:23476]
  Evidence for the pathway: by sequence model
Step 5 of 5: Tryptophan synthase alpha chain, gene trpA (PF1705), UniProt Q8U094, EC 4.2.1.20
  (1S,2R)-1-C-(indol-3-yl)glycerol 3-phosphate + L-serine = D-glyceraldehyde 3-phosphate + L-tryptophan + H2O [RHEA:10532]
  Evidence for the pathway: by sequence model
Step 5 of 5: Tryptophan synthase beta chain 1, gene trpB1 (PF1706), UniProt Q8U093, EC 4.2.1.20
  (1S,2R)-1-C-(indol-3-yl)glycerol 3-phosphate + L-serine = D-glyceraldehyde 3-phosphate + L-tryptophan + H2O [RHEA:10532]
  Cofactors: pyridoxal 5'-phosphate
  Function: The beta subunit is responsible for the synthesis of L-tryptophan from indole and L-serine.
Step 5 of 5: Tryptophan synthase beta chain 2, gene trpB2 (PF1592), UniProt Q8U0J5, EC 4.2.1.20
  (1S,2R)-1-C-(indol-3-yl)glycerol 3-phosphate + L-serine = D-glyceraldehyde 3-phosphate + L-tryptophan + H2O [RHEA:10532]
  Cofactors: pyridoxal 5'-phosphate
